SIRT6 as a master regulator of glucose metabolism
Interplay between sirtuins, MYC and hypoxia-inducible factor in cancer-associated metabolic reprogramming. Bernadette M. M. Zwaans, et al. Dis Model Mech. 2014 Sep;7(9):1023-1032. PMC4142723, F2

SIRT6 as a master regulator of glucose metabolism. SIRT6 regulates glucose metabolism through at least three distinct mechanisms. SIRT6 deacetylates histone H3, thereby attenuating transcriptional output of (1) HIF-1α and (2) JUN, which normally enhance glucose uptake and induce glycolysis or activate the insulin–IGF-1-like signaling (IIS) pathway. (3) SIRT6 deacetylates the histone acetyltransferase GCN5 (KAT2A), which in turn acetylates and activates the transcriptional regulator PPARγ coactivator-1α (PGC-1α), reducing de novo production of glucose (gluconeogenesis) in the liver. Ac, acetyl group; HAT, histone acetyltransferase; H3, histone H3; TF, transcription factor.

Automatic matches of the figure's words to Homo sapiens gene names (unchecked): TF, SIRT6, JUN
